Organism: Geotalea daltonii (strain DSM 22248 / JCM 15807 / FRC-32) (Geobacter daltonii)

Sub-pathway: AMP from ADP
Step 1 of 1: Adenylate kinase, gene adk (Geob_3604), UniProt B9M6F7, EC 2.7.4.3
  AMP + ATP = 2 ADP [RHEA:12973]
  Location: Cytoplasm
  Function: Catalyzes the reversible transfer of the terminal phosphate group between ATP and AMP. Plays an important role in cellular energy homeostasis and in adenine nucleotide metabolism.
  Evidence for the pathway: by sequence model

Sub-pathway: AMP from adenine
Step 1 of 1: Adenine phosphoribosyltransferase, gene apt (Geob_3332), UniProt B9M4Z1, EC 2.4.2.7
  AMP + diphosphate = 5-phospho-alpha-D-ribose 1-diphosphate + adenine [RHEA:16609]
  Location: Cytoplasm
  Function: Catalyzes a salvage reaction resulting in the formation of AMP, that is energically less costly than de novo synthesis.
  Evidence for the pathway: by sequence model

Pathway: AMP biosynthesis via salvage pathway (purine metabolism) in Geotalea daltonii (strain DSM 22248 / JCM 15807 / FRC-32) (Geobacter daltonii).
